8-oxo-dADP + H2O = 8-oxo-dAMP + phosphate + H(+)
Rhea reaction RHEA:35219

Participants:
- 8-oxo-dADP [8-oxo-dADP(3−)]: CHEBI:71362; formula C10H12N5O10P2, charge -3; SMILES Nc1ncnc2c1[nH]c(=O)n2[C@H]1C[C@H](O)[C@@H](COP(=O)([O-])OP(=O)([O-])[O-])O1
- H2O [water]: CHEBI:15377; formula H2O, charge 0; SMILES O
- 8-oxo-dAMP [8-oxo-dAMP(2−)]: CHEBI:71361; formula C10H12N5O7P, charge -2; SMILES Nc1ncnc2c1[nH]c(=O)n2[C@H]1C[C@H](O)[C@@H](COP(=O)([O-])[O-])O1
- phosphate [hydrogenphosphate]: CHEBI:43474; formula HO4P, charge -2; SMILES O=P([O-])([O-])O
- H(+) [hydron]: CHEBI:15378; formula H, charge 1; SMILES [H+]
Reaction SMILES (left to right): NC1=NC=NC2=C1NC(=O)N2[C@H]1C[C@H](O)[C@@H](COP(=O)([O-])OP(=O)([O-])[O-])O1.[H]O[H]>>NC1=NC=NC2=C1NC(=O)N2[C@H]1C[C@H](O)[C@@H](COP(=O)([O-])[O-])O1.O=P([O-])([O-])O.[H+]
Status: approved, chemically balanced.
Cross-references: Reactome R-HSA-2395965.6

Enzymes curated in Swiss-Prot (8 proteins, 5 organisms):
- Homo sapiens (Human): NUDT18, 8-oxo-dGDP phosphatase NUDT18 (Q6ZVK8; physiological direction left-to-right; experimental; PMID:22556419); NUDT5, ADP-sugar pyrophosphatase (Q9UKK9; physiological direction left-to-right; experimental; PMID:19699693)
- Danio rerio (Zebrafish) (Brachydanio rerio): nudt18, 8-oxo-dGDP phosphatase NUDT18 (Q568Q0; physiological direction left-to-right; by similarity)
- Mus musculus (Mouse): Nudt18, 8-oxo-dGDP phosphatase NUDT18 (Q3U2V3; physiological direction left-to-right; by similarity); Nudt5, ADP-sugar pyrophosphatase (Q9JKX6; physiological direction left-to-right; by similarity)
- Pongo abelii (Sumatran orangutan) (Pongo pygmaeus abelii): NUDT5, ADP-sugar pyrophosphatase (Q5RCY2; physiological direction left-to-right; by similarity)
- Rattus norvegicus (Rat): Nudt18, 8-oxo-dGDP phosphatase NUDT18 (Q641Y7; physiological direction left-to-right; by similarity); Nudt5, ADP-sugar pyrophosphatase (Q6AY63; physiological direction left-to-right; by similarity)

Literature: PMID:22556419
